Digitonin
organism not stated, Comparative Toxicogenomics Database, MeSH D004072

Interactions in context:
- Digitonin promotes the reaction [S100A2 protein binds to S100A2 protein] (PMID 21924240)
